MNXR165957: hydrogen:quinone oxidoreductase

Reaction: a menaquinone (MNXM1088960) + H2 (MNXM1108018) = a menaquinol (MNXM1088961)
Not balanced or not checked.
EC numbers: 1.12.5.1 (hydrogen:quinone oxidoreductase)

The same reaction in each source database:
- Rhea 18641: H2 + a menaquinone = a menaquinol
